Relations of Homo sapiens OR9A2 in Comparative Toxicogenomics Database, through Pathway Commons
Gene-to-gene relations here were derived automatically, often by joining two papers through a shared chemical. They need not mean that one gene acts on the other.

OR9A2 is affected by CGP 52608 [PMID 28238834]; all-trans-retinoic acid [PMID 33167477]; arsenite(3-) [PMID 23974009]; benzo[a]pyrene [PMID 27901495].
OR9A2 is in a complex with RORA.